trans-oct-2-enoyl-CoA (Homo sapiens): relations recorded in Recon X
Pathway Commons derived these pairs by rule from the database's reactions. Any PMIDs belong to those reactions, and may not test the pair.

trans-oct-2-enoyl-CoA is produced from coenzyme A(4-); coenzyme Q10 [PMID 1774065, 3597357, 6240978, 7876265, 17603022]; octanoyl-CoA(4-) [PMID 1774065, 3597357, 6240978, 7876265, 12654921, 17603022].
trans-oct-2-enoyl-CoA is used to produce (S)-3-hydroxyoctanoyl-CoA [PMID 8012501, 8188243, 13295248]; coenzyme A(4-); octanoyl-CoA(4-) [PMID 12654921].
trans-oct-2-enoyl-CoA reacts with (R)-carnitine.